Phosphoribosylformylglycinamidine cyclo-ligase (gene PURM, UniProt Q1JP36, HMDBP13446); also called AIR synthase, AIRS, Phosphoribosyl-aminoimidazole synthetase

Organism: Streptococcus pyogenes MGAS9429
EC: 6.3.3.1
Domains: AIRS (PF00586), AIRS_C (PF02769)

Associated metabolites
Acetamidine

Pathways
Biosynthesis of secondary metabolites (map01110); IMP biosynthesis via de novo pathway; Purine metabolism (map00230)

Gene Ontology
Biological process: 'de novo' IMP biosynthetic process
Cellular component: cytoplasm
Molecular function: ATP binding; phosphoribosylformylglycinamidine cyclo-ligase activity

References
PMID 16636287